One subsystem of OptFlux repository model iCA1273, a genome-scale metabolic model of an organism that the file does not name: 2 reactions and 2 genes.

1. tyrosyl tRNA synthetase, EC 6.1.1.1
   ATP + tRNA Tyr R + L Tyrosine → AMP + Diphosphate + L Tyrosyl tRNA Tyr  (cytosol)
   Genes: ECW_m1805

2. Valyl tRNA synthetase, EC 6.1.1.9
   ATP + tRNA Val R + L Valine → AMP + Diphosphate + L Valyl tRNA Val  (cytosol)
   Genes: ECW_m4618

Genes: ECW_m1805, ECW_m4618

Subsystem: tRNA charging